Pathway figure: Signal transduction mechanisms underlying muscarinic contraction of mouse intestinal smooth muscle
Paper: Functions of Muscarinic Receptor Subtypes in Gastrointestinal Smooth Muscle: A Review of Studies with Receptor-Knockout Mice. Yasuyuki Tanahashi, et al. Int J Mol Sci. 2021 Jan;22(2):926. PMC7831928, F2

Caption: Signal transduction mechanisms underlying muscarinic contraction of mouse intestinal smooth muscle. The M3pathway activates multiple intracellular Ca2+ mobilisation events, including Ca2+ influx via VDCCs and voltage-independent Ca2+-permeable channels and intracellular Ca2+ release. Voltage-dependent Ca2+ influx is initiated by depolarisation from opening of TRPC4 and TRPC6 cationic channels, opening of Ca2+-activated Cl− channels and inhibition of KATP channels, while voltage-independent Ca2+ entry is mediated by opening of TRPC6 cationic channels and Ca2+ store-operated Ca2+ channels. In addition to Ca2+ mobilisation, Ca2+ sensitisation of contractile proteins is elicited, thereby increasing the efficiency of contraction–[Ca2+]i coupling. The M2 or M2/M3 pathways induce contraction through a simple Ca2+ mobilisation mechanism in which Ca2+ entry via VDCCs is activated by TRPC4 channel-induced depolarisation. These pathways play a major role in mediating muscarinic contraction, with the M2/M3pathway making a relatively greater contribution at low agonist concentrations. The M2pathway also induces contraction indirectly by inhibiting cAMP-dependent relaxation in response to adenylyl cyclase-activating agonists.
